Enzyme: Camk2g
Organism: Mus musculus
Source: iPTMnet
Note: the organism is that of the substrates

Substrates (phosphorylation sites) (1):
- Camk2g (calcium/calmodulin-dependent protein kinase II gamma): T287 (UniProt); PMID 16452087
